Ortholog: kinetochore protein NNF1
KEGG ortholog K11562
Symbol: NNF1

Functional classification:
  KEGG Orthology (KO) > Brite Hierarchies > Protein families: genetic information processing > Chromosome and associated proteins
  Chromosome and associated proteins > Eukaryotic type > Centromeric chromatin formation proteins > Kinetochore proteins > NMS complex > MIND kinetochore complex

Genes in model organisms:
  Saccharomyces cerevisiae (budding yeast): NNF1
  Schizosaccharomyces pombe (fission yeast): nnf1

References:
  Euskirchen GM. Nnf1p, Dsn1p, Mtw1p, and Nsl1p: a new group of proteins important for chromosome segregation in Saccharomyces cerevisiae. Eukaryot Cell 1:229-40 (2002) PMID:12455957
  De Wulf P et al. Hierarchical assembly of the budding yeast kinetochore from multiple subcomplexes. Genes Dev 17:2902-21 (2003) PMID:14633972
